The action of S-phase checkpoints in the suppression of spontaneous genome instability
Suppression of genome instability by redundant S-phase checkpoint pathways in Saccharomyces cerevisiae. Kyungjae Myung, et al. Proc Natl Acad Sci U S A. 2002 Apr 2;99(7):4500-4507. PMC123677, F3

Model for the action of S-phase checkpoints in the suppression of spontaneous genome instability. Three different checkpoints that respond to DNA damage (errors) that occur during DNA replication are illustrated. (A) The RAD24 intra-S checkpoint branch in which the MEC1–DDC2 complex and RAD17–MEC3–DDC1 complex (loaded by RAD24–RFC2-5) assemble onto DNA damage and then interact with RAD9–RAD53 and PDS1 through CHK1. Interaction with the RAD50–MRE11–XRS2 (MRE11) complex occurs through TEL1 in a MEC1-independent manner. The MRE11 complex appears to be required for the full activity of MEC1- and TEL1-dependent responses. (B) The SGS1 intra-S checkpoint branch, which is similar to that in A except that SGS1 substitutes for the RAD17–MEC3–DDC1 and RAD24–RFC2-5 complexes. (C) The replication checkpoint in which the MEC1–DDC2 complex and the POL2–DPB11–DRC1 complex and presumably PCNA, loaded by RFC, assemble onto replication damage and interact with PDS1 and DUN1. Interaction with the MRE11 complex occurs through TEL1 in a MEC1-independent manner. The MRE11 complex appears to be required for the full activity of TEL1-dependent but not MEC1-dependent responses. SGS1 also may play a minor role in this checkpoint. Within each illustrated checkpoint branch, the thick arrows indicate the major signaling pathways consistent with genetic interaction analysis, and the thin arrows indicate the less important signaling pathway. The dashed arrow indicates that MEC1 may only weakly interact with the MRE11 complex. The arrows from the MRE11 complex to the central checkpoint proteins indicate the cases in which MRE11 complex activity is required for full activity of the checkpoint. The shading indicates those genes in which single mutations cause major increases in genome instability, presumably through inactivation of the replication checkpoint.

Text mining of the figure suggests these Homo sapiens genes: DRC1, RFC4, RFC5, RFC3, RFC2, PCNA, DDC, MRE11
